Diradylglycerols
================

SwissLipids class SLM:000117140.
Parent class: Glycerolipids
ChEBI: CHEBI:76578
Subclasses: Diacylglycerol; Monoalkylmonoacylglycerol
Lipid structures in the class: 1